DUMP biosynthesis in Zymomonas mobilis subsp. mobilis (strain ATCC 31821 / ZM4 / CP4)

Class: Pyrimidine metabolism

Sub-pathway: dUMP from dCTP (dUTP route)
Step 2 of 2: Deoxyuridine 5'-triphosphate nucleotidohydrolase, gene dut (ZMO1191), UniProt Q9X3X5, EC 3.6.1.23
  dUTP + H2O = dUMP + diphosphate + H(+) [RHEA:10248]
  Cofactors: Mg(2+)
  Function: This enzyme is involved in nucleotide metabolism: it produces dUMP, the immediate precursor of thymidine nucleotides and it decreases the intracellular concentration of dUTP so that uracil cannot be incorporated into DNA.
  Evidence for the pathway: by sequence model
